MNXR206465: reaction in the MetaNetX namespace

Reaction: pitavastatin-lactone [side 1] = pitavastatin-lactone [side 2]
Mass and charge balanced. Transport between compartments.
Compounds:
- pitavastatin-lactone (MNXM1583021; vmhM:ptvstlac), C50H44CaF2N2O6, charge 2, SMILES O=C1CC(O)CC(/C=C/C2=C(C3=CC=C(F)C=C3)C3=CC=CC=C3N=C2C2CC2)O1.O=C1CC(O)CC(C=CC2=C(C3=CC=C(F)C=C3)C3=CC=CC=C3N=C2C2CC2)O1.[Ca+2]

The same reaction in each source database:
- VMH PTVSTLACitr: pitavastatin-lactone [endoplasmic reticulum] => pitavastatin-lactone [cytosol]
- VMH PTVSTLACtev: pitavastatin-lactone [cytosol] => pitavastatin-lactone [extracellular]
